Curated chemical-gene interactions, Comparative Toxicogenomics Database
Organism: Mus musculus

Effects on cell and tissue processes:
- [Glyphosate affects hydrocarbon metabolic process] which results in increased abundance of the compound, in Testis (PMID 37087751)

Compound: 1-(malonylamino)cyclopropane-1-carboxylic cid (MeSH C033894)
